MNXR100497: H3 phosphoethanolaminyl transferase, endoplasmic reticulum

Reaction: Diglyceride (MNXM162267) + (mannosyl),(phosphoethanolaminyl)-mannosyl-glucosylaminyl-acylphosphatidylinositol (B) (MNXM163626) = Phosphatidylethanolamine (MNXM162287) + Dimannosyl-glucosaminyl-acylphosphatidylinositol (H3) (MNXM163795)
Not balanced or not checked.
Compounds:
- Diglyceride (MNXM162267; biggM:dag_cho)
- (mannosyl),(phosphoethanolaminyl)-mannosyl-glucosylaminyl-acylphosphatidylinositol (B) (MNXM163626; biggM:memgacpail_cho)
- Phosphatidylethanolamine (MNXM162287; biggM:pe_cho), C7H12NO8P*2, charge 0, SMILES [*]C(=O)OCC(COP(=O)(O)OCCN)OC([*])=O
- Dimannosyl-glucosaminyl-acylphosphatidylinositol (H3) (MNXM163795; biggM:m2gacpail_cho)

The same reaction in each source database:
- BiGG H3ETer_cho (H3 phosphoethanolaminyl transferase, endoplasmic reticulum): Diglyceride + (mannosyl),(phosphoethanolaminyl)-mannosyl-glucosylaminyl-acylphosphatidylinositol (B) = Dimannosyl-glucosaminyl-acylphosphatidylinositol (H3) + Phosphatidylethanolamine
